Proposed model for KGB-1 JNK signaling pathway
The Caenorhabditis elegans Ste20-Related Kinase and Rac-Type Small GTPase Regulate the c-Jun N-Terminal Kinase Signaling Pathway Mediating the Stress Response  . Kota Fujiki, et al. Mol Cell Biol. 2010 Feb;30(4):995-1003. PMC2815562, F9

Proposed model for KGB-1 JNK signaling pathway. The circled P stands for phosphate.

Automatic matches of the figure's words to Caenorhabditis elegans gene names (unchecked): mig-2, max-2, mlk-1, shc-1, mek-1, kgb-1
